Pathway figure: Proposed regulation of HSC quiescence by paternally imprinted DMRs
Paper: Parentally imprinted genes regulate hematopoiesis—new evidence from the Dlk1–Gtl2 locus. Gabriela Schneider, et al. Stem Cell Investig. 2016;3:29. PMC4981729, F1
Automatic matches of the figure's words to Homo sapiens gene names (unchecked): MIR675, H19, IGF2, MTOR

Caption: Proposed regulation of HSC quiescence by paternally imprinted DMRs. (A) In somatic cells there is a balance between expression of the ncRNAs transcribed from the H19 and Gtl2 genes located on maternal (M) chromosomes and proteins encoded by the Igf2 and Dlk1 genes located on paternal (P) chromosomes. Methylated and unmethylated CpG sites in DMRs are shown in filled and open circles, respectively. (B) Due to changes in the methylation of DMRs in LT-HSCs, Igf2 expression is downregulated, whereas there is enrichment in the H19 ncRNA transcript, which leads to higher levels of miR-675 and a reduction in Igf1r expression. At the same time, enrichment in the Gtl2 ncRNA transcript with downstream miRNA cluster (for example, as a result of potential changes in methylation of the DMR within Dlk1–Gtl2) may result in increased levels of several miRNAs that target Igf1r, Igf2, and several components of the PI3K-mTOR pathway. The inhibition of Igf2/Igf1–Igf1r signaling as well as inhibition of the PI3K-mTOR pathway inhibits mitochondrial biogenesis and metabolic activity and increases the ROS level in LT-HSCs, leading to impaired hematopoiesis. The DMRs methylation state at the Dlk1–Gtl2 locus on the maternal and paternal chromosomes requires further study. HSC, hematopoietic stem cell; DMRs, differentially methylated regions; DMR, differentially methylated region; L-HSCs, long-term repopulating HSCs.
